MEK5-ERK5 Signaling in Cancer: Implications for Targeted Therapy
MEK5-ERK5 Signaling in Cancer: Implications for Targeted Therapy. Van T. Hoang, et al. Cancer Lett. ;392:51-59. PMC5901897, F2

MEK5/ERK5 pathway can be activated by stress, mitogens or cytokines, leading to the regulation of various downstream targets including kinases and transcription factors.

Possible Homo sapiens genes, matched automatically to the figure's text: STAT3, FOS, HIF1A, PML, FOXO3
